Complex: TAP antigen peptide transporter complex
Organism: Homo sapiens
Complex Portal accession: CPX-25769
Also called: RING4-RING11 complex; Y3-Y1 complex; PSF1-PSF2 complex; ABCB2-ABCB3 complex; ABC transporter complex; Transporter associated with antigen processing complex
Assembly: Heterodimer

ABC (ATP binding cassette) transporter that functions as a molecular calliper selecting antigenic peptides according to length for ATP-mediated transport from the cytoplasm into the endoplasmic reticulum where the transient peptide-loading complex selects high affinity peptides for MHC Class 1 presentation. Homozygous mutations in the TAP1 and TAP2 genes are associated with progressive autosomal recessive immunologic disorders ('MHC Class 1 deficiency 1' and 'MHC Class 1 deficiency 2', respectively) which lead to bronciectasis and respiratory failure.

Properties: Each subunit of the transporter complex consists of a transmembrane domain (TMD) and a cytosolic nucleotide-binding domain (NBD) which bind and hydrolyze ATP. Cross-talk between TMDs and NBDs tightly co-ordinate peptide transport and ATP hydrolysis. The two peptide-anchoring pockets within the TAP complex typically bind 8-9-mer antigenic-peptides with free N- and C- termini, triggering a global conformation change. This brings the TAP1 and TAP2 in close proximity to each other, priming the TAP complex for isomerization and ATP hydrolysis, to initiate transport. Notably modification of either terminus of the antigenic-peptides substantially reduces peptide recognition by TAP.

Gene Ontology: ABC-type peptide antigen transporter activity (GO:0015433); TAP complex (GO:0042825); adaptive immune response (GO:0002250); antigen processing and presentation of endogenous peptide antigen via MHC class I (GO:0019885); peptide transport (GO:0015833); defense response (GO:0006952)

Components:
TAP1 (Antigen peptide transporter 1, UniProt Q03518), 1 copy
TAP2 (Antigen peptide transporter 2, UniProt Q03519), 1 copy

Disease: Antigen-peptide-transporter 2 deficiency [MONDO:0022468]: An inborn errors of metabolism disorder caused by homozygosity for mutations in the TAP2 gene. It is characterizeed by nonhealing, chronic, ulcerative granulomatous leg lesions combined with recurrent otitis media and sinopulmonary infections.
EC: 7.4.2.14
Rhea reactions: RHEA:65972
PDB structures: 8T46, 8T4G, 8T4J, 8T4H, 8T4I
EMDB maps: EMD-41030, EMD-41033, EMD-41031, EMD-41032, EMD-41021
Evidence: physical interaction evidence used in manual assertion (ECO:0000353); intact:EBI-15764864
References: PMID 38805290, PMID 19297616